Relations of Homo sapiens CDC42 in NCI Pathway Interaction Database, through Pathway Commons
Pathway Commons derived these pairs by rule from the database's reactions. Any PMIDs belong to those reactions, and may not test the pair.

CDC42 has its state changed by ARHGEF25 [PMID 1429634, 1439791, 1956381, 7479768, 7721814, 7753201 and 119 more]; ARHGEF9 [PMID 1429634, 1439791, 1956381, 7479768, 7721814, 7753201 and 119 more]; BCAR3 [PMID 1429634, 1439791, 1956381, 8798610, 8969170, 10523665 and 44 more]; DNMBP [PMID 1429634, 1439791, 1956381, 7479768, 7721814, 7753201 and 119 more]; DOCK10 [PMID 1429634, 1439791, 1956381, 7479768, 7721814, 7753201 and 121 more]; DOCK6 [PMID 1429634, 1439791, 1956381, 7479768, 7721814, 7753201 and 121 more]; DOCK9 [PMID 1429634, 1439791, 1956381, 7479768, 7721814, 7753201 and 121 more]; FGD1 [PMID 1429634, 1439791, 1956381, 7479768, 7721814, 7753201 and 119 more]; ITSN2 [PMID 1429634, 1439791, 1956381, 8798610, 8969170, 10523665 and 44 more]; MCF2 [PMID 1429634, 1439791, 1956381, 7479768, 7721814, 7753201 and 121 more]; NGEF [PMID 1429634, 1439791, 1956381, 7479768, 7721814, 7753201 and 119 more]; NME1 [PMID 1429634, 1439791, 1956381, 8798610, 8969170, 10523665 and 44 more]; VAV3 [PMID 1429634, 1439791, 1956381, 7479768, 7721814, 7753201 and 124 more].